2-(4-hydroxy-3-methylbut-2-enyl)-2'-(3-methylbut-2-enyl)-3',4'-didehydro-1',2'-dihydro-beta,psi-caroten-1'-ol (cpd35247) in ModelSEED biochemistry

formula C50H72O2, charge 0, mass 705.118; SMILES CC(C)=CC[C@@H](/C=C/C(C)=C/C=C/C(C)=C/C=C/C(C)=C/C=C/C=C(C)/C=C/C=C(C)/C=C/C1=C(C)CCC(C/C=C(\C)CO)C1(C)C)C(C)(C)O; InChIKey ILPGXKRLKPWUDA-MUPOWBRTSA-N

Synonyms: C.p.473

MetaCyc CPD-20666

Formed in:
- 2,2'-bis-(3-methylbut-2-enyl)-3,4,3',4'-tetradehydro-1,2,1',2'-tetrahydro-psi,psi-carotene-1,1-diol => 2-(4-hydroxy-3-methylbut-2-enyl)-2'-(3-methylbut-2-enyl)-3',4'-didehydro-1',2'-dihydro-beta,psi-caroten-1'-ol (rxn47016)
Consumed in:
- 2-(4-hydroxy-3-methylbut-2-enyl)-2'-(3-methylbut-2-enyl)-3',4'-didehydro-1',2'-dihydro-beta,psi-caroten-1'-ol => 2,2'-bis-(4-hydroxy-3-methybut-2-enyl)-beta,beta-carotene (rxn44444, EC 5.5.1.M11)